The Earthworm Lysenin Toxin (Lysenin) Family (TC 1.C.43)
========================================================

Transporter Classification Database family. Class 1: Channels/Pores; subclass 1.C: Pore-Forming Toxins (Proteins and Peptides). Superfamily: Aerolysin Superfamily.

Lysenin (also called eiseniapore) is a 297 aa protein that specifically binds to sphingomyelin and cholesterol-containing membranes of mammalian cells, including red blood cells and tissue cells, and induces lysis. It is derived from the coelomic fluid of the earthworm, Eisenia foetida. The protein binds to both sphingomyelin and galactosyl ceramide but not to ceramide or galactosyl sphingosine. It probably causes lysis by producing oligomeric protein pores in the target membrane. Lysenin has been reported to have antibacterial activity. It shows weak motif similarity to crystal protein, CryET33.the crystal structure of the lysenin pore and provide insights into its assembly mechanism. The lysenin pore is assembled from nine monomers via dramatic reorganization of almost half of the monomeric subunit structure leading to a β-barrel pore ∼10 nm long and 1.6-2.5 nm wide. The lysenin pore is devoid of additional luminal compartments as commonly found in other toxin pores. Mutagenic analysis and atomic force microscopy imaging, together with these structural insights, suggest a mechanism for pore assembly for lysenin. These insights are relevant to the understanding of pore formation by other aerolysin-like pore-forming toxins, which often represent crucial virulence factors in bacteria. The mechanism of the voltage dependence of lysenin has been studied revealing that the movement of the voltage domain sensor into a physically different environment that precludes electrostatically bound ions may be an integral part of the gating mechanism (Bryant et al. 2018).

Lysenin forms stable oligomers upon membrane binding and causes cell lysis. To get insight into the mechanism of the transition of lysenin from a soluble to a membrane-bound form, the binding of lysenin to lipid membranes was studied by Hereć et al. (2008). The total content of alpha-helices, turns and loops, and beta-structures did not change when it became membrane bound. The alpha-helical component was oriented at 41 degrees to the normal to the membrane, indicating that this protein segment could be anchored in the hydrophobic core of the membrane (Hereć et al., 2008). Non-permeant dyes could be incorporated into liposomes via lysenin channels by controlling their conducting state with multivalent metal cations (Shrestha et al. 2020). Cu2+ ions modulate voltage-gating and hysteresis of lysenin channels (Bogard et al. 2023). Non-viral gene therapy for melanoma uses lysenin from Eisenia foetida (Ren et al. 2024).

The crystal structure of the lysenin pore has been reported (Podobnik et al. 2016). The pore is assembled from nine monomers via dramatic reorganization of almost half of the monomeric subunit structure leading to a β-barrel pore ∼10 nm long and 1.6-2.5 nm wide. Mutagenic analysis and atomic force microscopy imaging suggested a mechanism for pore assembly (Podobnik et al. 2016). The voltage sensor domain strongly affects the voltage regulation only during inactivation (channel closing). In contrast, channel reactivation (reopening) presents a more stable, almost invariant voltage dependency. In the presence of ATP, which binds at a different site in the channel's structure and occludes the conducting pathway, both inactivation and reactivation pathways are significantly affected. Therefore, the movement of the voltage domain sensor into a physically different environment that precludes electrostatically bound ions may be an integral part of the gating mechanism (Bryant et al. 2018).

The generalized reaction catalyzed by members of the Lysenin family is:

Ions (in) ions (out)